Amylose (cpd11735) in ModelSEED biochemistry

formula C6H10O5R2, charge 0, mass 828.0

Synonyms: (1,4-alpha-D-Glucosyl)n; (1,4-alpha-D-Glucosyl)n+1; (1,4-alpha-D-Glucosyl)n-1; (1,4-alpha-D-glucosyl)(n); (1,4-alpha-D-glucosyl)(n+1); 1,4-alpha-D-Glucan; 1,4-alpha-D-glucan; 1,4-alpha-Glucan

KEGG C00718, G10495; BiGG 14glucan, 14glun

Formed in:
- H2O + Starch <=> D-Glucose + Amylose (rxn06094, EC 3.2.1.33)
- Phosphate + Starch <=> Glucose-1-phosphate + Amylose (rxn06096, EC 2.4.1.1)
- H2O [inside] + ATP [inside] + Amylose [outside] => ADP [inside] + Phosphate [inside] + H+ [inside] + Amylose [inside] (rxn07923)
- Amylose [inside] <=> Amylose [outside] (rxn07924)
- UDP-glucose <=> UDP + Amylose (rxn09397, EC 2.4.1.11)
- H2O + UDP-glucose + amylose(n-1) <=> UDP + H+ + Amylose (rxn10383)
- ADP-D-glucose + amylose(n-1) <=> ADP + Amylose (rxn11053)
- Phosphate + amylose(n-1) <=> Glucose-1-phosphate + Amylose (rxn11163)
- ADPglucose <=> ADP + Amylose (rxn15562, EC 2.4.1.21)
- Sucrose <=> D-Fructose + Amylose (rxn15565, EC 2.4.1.4)
- H2O + Dextrin <=> Amylose + alpha-D-Glucose (rxn15590, EC 3.2.1.33)
- Dextrin <=> Maltose + Amylose (rxn15591, EC 3.2.1.2)
- H2O + Cyclomaltodextrin <=> Amylose (rxn15592, EC 3.2.1.54)
- Phosphate + Dextrin <=> Glucose-1-phosphate + Amylose (rxn15594, EC 2.4.1.1)
- alpha-Maltose 1-phosphate <=> Phosphate + 2 Amylose (rxn16840, EC 2.4.99.16)
- alpha-Maltose <=> D-Glucose + Amylose (rxn31468)
- alpha-Maltose <=> Amylose + C00293 (rxn31696, EC 2.4.1.25)
- H2O + Starch <=> Amylose + alpha-D-Glucose (rxn39323)
Consumed in:
- Amylose <=> 4-alpha-D-(1,4-alpha-D-Glucanosyl)n trehalose (rxn06051, EC 5.4.99.15)
- Amylose <=> Starch (rxn06095, EC 2.4.1.18)
- 5 D-Glucose + Amylose <=> H2O + 5 Maltose (rxn06881, EC 2.4.1.25)
- Amylose <=> Maltohexaose (rxn08024)
- Amylose <=> Glycogen (rxn09399, EC 2.4.1.18)
- Amylose <=> Maltopentaose (rxn10348)
- D-Glucose + Amylose <=> Maltose (rxn15532, EC 2.4.1.25)
- Amylose + alpha-D-Glucose <=> alpha-Maltose (rxn15533, EC 2.4.1.25)
- Phosphate + Amylose <=> Glucose-1-phosphate (rxn15563, EC 2.4.1.1)
- Amylose + alpha-D-Glucose <=> Maltose (rxn15572, EC 2.4.1.25)
- Amylose <=> Dextran (rxn15593, EC 2.4.1.2)
- Amylose <=> Dextrin (rxn15595, EC 2.4.1.18)
- H2O + Amylose <=> alpha-D-Glucose (rxn30729)
- H2O + 2 Amylose <=> alpha-Maltose (rxn30797)
- H2O + 6 Amylose <=> Maltohexaose (rxn30984)
- 2 Amylose <=> Starch (rxn31229, EC 2.4.1.18)
- 2 Amylose <=> (Glc)3(*)1 (rxn39670)
- H2O + ATP + Amylose <=> Phosphate + AMP + 2 H+ + [(1->4)-6-phospho-alpha-D-glucosyl](n) (rxn48703)
- Amylose <=> 1-[(1->4)-alpha-D-glucosyl](n-1)-alpha-D-glucose (rxn48847)
- Amylose + alpha-Maltose 1-phosphate <=> Phosphate + [(1->4)-alpha-D-glucosyl](n+2) (rxn51583)